IL17C (Homo sapiens): relations recorded in Comparative Toxicogenomics Database
This database curates links between chemicals and genes. Its gene-to-gene pairs are inferred by rule, often only because both genes are linked to the same chemical, so the cited papers may not show a direct effect.

IL17C has its expression controlled by TNF.
IL17C is affected by Resveratrol [PMID 23224687, 23557933]; aristolochic acid A [PMID 33212167]; atrazine [PMID 22378314]; benzo[a]pyrene [PMID 27901495]; bisphenol A [PMID 33476716]; cannabidiol [PMID 31250491]; cannabinoid [PMID 31250491]; folic acid [PMID 21867686]; paracetamol [PMID 22230336]; valproic acid [PMID 29154799].